Pathway: tRNA modification
Organism: Paracoccus denitrificans (strain Pd 1222)

Class: tRNA modification

Member: tRNA-cytidine(32) 2-sulfurtransferase, gene ttcA (Pden_0875), UniProt A1B0E2, EC 2.8.1.-
  cytidine(32) in tRNA + S-sulfanyl-L-cysteinyl-[cysteine desulfurase] + AH2 + ATP => 2-thiocytidine(32) in tRNA + L-cysteinyl-[cysteine desulfurase] + A + AMP + diphosphate + H(+) [RHEA:57048]
  Cofactors: Mg(2+), [4Fe-4S] cluster
  Location: Cytoplasm
  Function: Catalyzes the ATP-dependent 2-thiolation of cytidine in position 32 of tRNA, to form 2-thiocytidine (s(2)C32). The sulfur atoms are provided by the cysteine/cysteine desulfurase (IscS) system.
  Evidence for the pathway: by sequence model
